BTRC (beta-transducin repeat containing)
Signalling relations curated in SPIKE. Organism: Homo sapiens.

- Member of: SCF-beta-TrCP (complex)
- Upstream: IGF2BP1 activates (+) BTRC [Yang 2008, PMID 19106159]
- Upstream: E2F4 activates (+) BTRC by transcription regulation. CDTYPE:UNKNOWN_TRANSITION
CELLDESIGNER_TYPE: TRANSCRIPTIONGenerated from Curie catalysis cre1094 and reaction () [Calzone 2008, PMID 18319725]
- Upstream: MIR183 inhibits (-) BTRC by mrna stability [Elcheva 2009, PMID 19647520]
- Downstream: BTRC inhibits (-) FBXO5 by ubiquitination [Verschuren 2007, PMID 17875940]
- Downstream: BTRC regulates (effect not stated) CTNNB1. Extracted automatically from Kegg XML filespath:hsa04310
- Downstream: BTRC inhibits (-) WEE1 by ubiquitination [Watanabe 2005, PMID 16085715]
- Downstream: BTRC inhibits (-) GLI2 by proteolytic processing [Pan 2006, PMID 16611981]
- Downstream: BTRC inhibits (-) LGI3 by proteolytic processing [Wang 2000, PMID 10693759] [Stecca 2010, PMID 20083481]
- Interacts with: BTRC [PMID 10644755]; BTRC [PMID 10644755]; NEDD8 (IP) [PMID 17318178]; NFKB2 (Y2H) [PMID 14743216, 17145710]; NFKBIA (IP) [PMID 10066435, 10644755, 16189514]; NFKB1 [PMID 12482991]; NFKBIE [PMID 14743216]; NFKBIB (IP) [PMID 10514424, 16189514]; SNAI1 (IP) [PMID 19411070]; DLGAP5 (IP) [PMID 16189514]; SKP1 (IP) [PMID 9660940, 10023660, 16189514, 19159283]; FBXW11 (IP) [PMID 10644755, 16189514]; SMAD3 [PMID 11359933]; SMAD4 (IP) [PMID 14988407, 16189514]; WEE1 (Y2H) [PMID 15070733, 17145710]; CUL1 (Y2H) [PMID 10023660, 10644755, 17145710]; UBQLN2 (IP) [PMID 16713569]; SUFU (IP) [PMID 16189514]; RELA (IP) [PMID 16189514]; JUP (IP) [PMID 16189514]; CTNNB1 (Y2H) [PMID 10023660, 16376880, 17145710]; PRIM1 [PMID 14743216]; CDC34 [PMID 12037680]; CDC25A [PMID 14603323]; CD4 (IP) [PMID 16189514]
- Interacts with: TRIM9 (IP) [PMID 16189514]